Type: small molecule
Organism: Homo sapiens

Curated causal relations that act on it:
FADS1 (Acyl-CoA (8-3)-desaturase) up-regulates the quantity of [this small molecule] by chemical modification.
  Evidence (PMID 15189125; Homo sapiens): Fatty acid desaturases introduce a double bond in a specific position of long-chain fatty acids, and are conserved across kingdoms. Three desaturases, Delta9, Delta6, and Delta5, are present in humans. Delta-9 catalyzes synthesis of monounsaturated fatty acids. Oleic acid, a main product of Delta9 desaturase, is the major fatty acid in mammalian adipose triglycerides, and is also used for phospholipid and cholesteryl ester synthesis. Delta-6 and Delta5 desaturases are required for the synthesis of highly unsaturated fatty acids (HUFAs), which are mainly esterified into phospholipids and contribute to maintaining membrane fluidity.

FADS2 (Acyl-CoA 6-desaturase) up-regulates the quantity of [this small molecule] by chemical modification.
  Evidence (PMID 15189125; Homo sapiens): Fatty acid desaturases introduce a double bond in a specific position of long-chain fatty acids, and are conserved across kingdoms. Three desaturases, Delta9, Delta6, and Delta5, are present in humans. Delta-9 catalyzes synthesis of monounsaturated fatty acids. Oleic acid, a main product of Delta9 desaturase, is the major fatty acid in mammalian adipose triglycerides, and is also used for phospholipid and cholesteryl ester synthesis. Delta-6 and Delta5 desaturases are required for the synthesis of highly unsaturated fatty acids (HUFAs), which are mainly esterified into phospholipids and contribute to maintaining membrane fluidity.

FADS3 (Fatty acid desaturase 3) up-regulates the quantity of [this small molecule] by chemical modification.
  Evidence (PMID 15189125; Homo sapiens): Fatty acid desaturases introduce a double bond in a specific position of long-chain fatty acids, and are conserved across kingdoms. Three desaturases, Delta9, Delta6, and Delta5, are present in humans. Delta-9 catalyzes synthesis of monounsaturated fatty acids. Oleic acid, a main product of Delta9 desaturase, is the major fatty acid in mammalian adipose triglycerides, and is also used for phospholipid and cholesteryl ester synthesis. Delta-6 and Delta5 desaturases are required for the synthesis of highly unsaturated fatty acids (HUFAs), which are mainly esterified into phospholipids and contribute to maintaining membrane fluidity.

FADS6 (Fatty acid desaturase 6) up-regulates the quantity of [this small molecule] by chemical modification.
  Evidence (PMID 15189125; Homo sapiens): Fatty acid desaturases introduce a double bond in a specific position of long-chain fatty acids, and are conserved across kingdoms. Three desaturases, Delta9, Delta6, and Delta5, are present in humans. Delta-9 catalyzes synthesis of monounsaturated fatty acids. Oleic acid, a main product of Delta9 desaturase, is the major fatty acid in mammalian adipose triglycerides, and is also used for phospholipid and cholesteryl ester synthesis. Delta-6 and Delta5 desaturases are required for the synthesis of highly unsaturated fatty acids (HUFAs), which are mainly esterified into phospholipids and contribute to maintaining membrane fluidity.

long-chain fatty acyl-CoA(4-) (small molecule) up-regulates the quantity of [this small molecule] as its precursor.
  Evidence (PMID 15189125; Homo sapiens): Fatty acid desaturases introduce a double bond in a specific position of long-chain fatty acids, and are conserved across kingdoms. Three desaturases, Delta9, Delta6, and Delta5, are present in humans. Delta-9 catalyzes synthesis of monounsaturated fatty acids. Oleic acid, a main product of Delta9 desaturase, is the major fatty acid in mammalian adipose triglycerides, and is also used for phospholipid and cholesteryl ester synthesis. Delta-6 and Delta5 desaturases are required for the synthesis of highly unsaturated fatty acids (HUFAs), which are mainly esterified into phospholipids and contribute to maintaining membrane fluidity.

Regulated entity: arachidonoyl-CoA
Identifier: CHEBI:15514